Reaction class: C1b-C6a:*-O6a:C1b+O1a-C1b+O6a
KEGG reaction class RC00651 (atom-type changes at the reaction centre, the different atoms and the matched atoms)

[Substrate-product pairs]
* Choline / Betaine
* Thiamine / Thiamine acetic acid
* Pantothenate / Pantothenol
* 20-OH-Leukotriene B4 / 20-COOH-Leukotriene B4
* 5-Hydroxyvalproic acid / 2-Propylglutaric acid
* 4-Hydroxy-1-(3-pyridinyl)-1-butanone / 3-Succinoylpyridine
* gamma-Hydroxy-3-pyridinebutanoate / 1-(3-Pyridinyl)-1,4-butanediol
* 12-Hydroxyjasmonoyl-L-amino acid / 12-Hydroxy-12-oxojasmonoyl-L-amino acid

[Reactions]
* Thiamine + 2 Oxygen + H2O <=> Thiamine acetic acid + 2 Hydrogen peroxide (R02132)
* Pantothenate + 2 Reduced acceptor <=> Pantothenol + 2 Acceptor + H2O (R03927)
* 20-OH-Leukotriene B4 <=> 20-COOH-Leukotriene B4 (R04616)
* Choline + 2 Oxygen + H2O <=> Betaine + 2 Hydrogen peroxide (R08212)
* 5-Hydroxyvalproic acid <=> 2-Propylglutaric acid (R08334)
* 4-Hydroxy-1-(3-pyridinyl)-1-butanone <=> 3-Succinoylpyridine (R09438)
* 1-(3-Pyridinyl)-1,4-butanediol <=> gamma-Hydroxy-3-pyridinebutanoate (R09440)
* 12-Hydroxyjasmonoyl-L-amino acid + 2 [Reduced NADPH---hemoprotein reductase] + 2 Oxygen <=> 12-Hydroxy-12-oxojasmonoyl-L-amino acid + 2 [Oxidized NADPH---hemoprotein reductase] + 3 H2O (R11807)

[Pathways]
* Arachidonic acid metabolism (rn00590)
* Pantothenate and CoA biosynthesis (rn00770)
* Metabolism of xenobiotics by cytochrome P450 (rn00980)
* Drug metabolism - cytochrome P450 (rn00982)

[Orthologs]
* choline oxidase [EC:1.1.3.17] (K17755)
